BioModels MODEL0403928902: Nutsch2005_phototaxis_noncyc_repellent_light (part 6 of 6)

Publication: PMID 17708428

A quantitative model of the switch cycle of an archaeal flagellar motor and its sensory control, Nutsch et al, Biophys. J. 2005 ( 16192281 ) and del Rosario et al, IET Syst. Biol. 2007 ( 17708428 ). This is the non-cyclic model for spontaneous simulations used in creating Figure 5C of del Rosario 2007. The value plotted in the figure is ks*A_43(t)/max(ks*A_43(t)), where ks is a model parameter. In the figure, the asymmetric model with 10% and 50% increase in parameter R_cw are compared with data for spontaneous, repellent and attractant stimuli.
There are 5 SBML models provided:
spontaneous simulations (all light parameters Iuv, Ibl and Ior are zero)
repellent dark (sensor via SRII but with Ibl = 0)
repellent light (sensor via SRII)
attractant dark (sensor via SRI but with Iuv=Ior=0)
attractant light (sensor via SRI)
The 5 SBML files are "symmetric" models since the parameters in the clockwise and counter-clockwise directions are equal. For the asymmetric simulations in Figure 5c, parameter R_cw must be increased 10% and 50%.
We provide the following Matlab code to plot figure 5c using the Systems Biology Toolbox:
---- begining of Matlab code
myodeoptions = odeset('AbsTol', 1e-10, 'RelTol', 1e-8);
dark1 = linspace(0, 2, 1000);
lighton = linspace(2, 2+0.02, 100);
dark2 = linspace(2+0.02, 60, 1000);
%for spontaneous, no need to separate since all dark
tspan = [dark1,lighton(2:end),dark2(2:end)];
sbmodspont = SBmodel('Nutsch2005_phototaxis_noncyc_spont.xml');
sbmodrepdark = SBmodel('Nutsch2005_phototaxis_noncyc_rep_dark.xml');
sbmodreplight = SBmodel('Nutsch2005_phototaxis_noncyc_rep_light.xml');
sbmodattdark = SBmodel('Nutsch2005_phototaxis_noncyc_att_dark.xml');
sbmodattlight = SBmodel('Nutsch2005_phototaxis_noncyc_att_light.xml');
R_cw_nominal = SBparameters(sbmodspont, 'R_cw');
R_cw_10inc = R_cw_nominal + 0.1*R_cw_nominal;
R_cw_50inc = R_cw_nominal + 0.5*R_cw_nominal;
sbmodspont10 = SBparameters(sbmodspont, 'R_cw', R_cw_10inc);
sbmodspont50 = SBparameters(sbmodspont, 'R_cw', R_cw_50inc);
clear sbmodspont
sbmodrepdark10 = SBparameters(sbmodrepdark, 'R_cw', R_cw_10inc);
sbmodreplight10 = SBparameters(sbmodreplight, 'R_cw', R_cw_10inc);
sbmodrepdark50 = SBparameters(sbmodrepdark, 'R_cw', R_cw_50inc);
sbmodreplight50 = SBparameters(sbmodreplight, 'R_cw', R_cw_50inc);
clear sbmodrepdark sbmodreplight
sbmodattdark10 = SBparameters(sbmodattdark, 'R_cw', R_cw_10inc);
sbmodattlight10 = SBparameters(sbmodattlight, 'R_cw', R_cw_10inc);
sbmodattdark50 = SBparameters(sbmodattdark, 'R_cw', R_cw_50inc);
sbmodattlight50 = SBparameters(sbmodattlight, 'R_cw', R_cw_50inc);
clear sbmodattdark sbmodattlight
%Asymmetric Spontaneous Simulations, 10% increase in parameter R_cw
sboutput_spont_Rcw10 = SBsimulate(sbmodspont10, 'ode15s', tspan, [], myodeoptions);
%Asymmetric Spontaneous Simulations, 50% increase in parameter R_cw
sboutput_spont_Rcw50 = SBsimulate(sbmodspont50, 'ode15s', tspan, [], myodeoptions);
%Asymmetric Repellent Simulations, 10% increase in parameter R_cw
sboutput_rep_dark1_Rcw10 = SBsimulate(sbmodrepdark10, 'ode15s', dark1, [], myodeoptions);
initcondafterdark1 = sboutput_rep_dark1_Rcw10.statevalues(end,:);
sboutput_rep_light_Rcw10 = SBsimulate(sbmodreplight10, 'ode15s', lighton, initcondafterdark1, myodeoptions);
initcondafterlight = sboutput_rep_light_Rcw10.statevalues(end,:);
sboutput_rep_dark2_Rcw10 = SBsimulate(sbmodrepdark10, 'ode15s', dark2, initcondafterlight, myodeoptions);
%Asymmetric Repellent Simulations, 50% increase in parmaeter R_cw
sboutput_rep_dark1_Rcw50 = SBsimulate(sbmodrepdark50, 'ode15s', dark1, [], myodeoptions);
initcondafterdark1 = sboutput_rep_dark1_Rcw50.statevalues(end,:);
sboutput_rep_light_Rcw50 = SBsimulate(sbmodreplight50, 'ode15s', lighton, initcondafterdark1, myodeoptions);
initcondafterlight = sboutput_rep_light_Rcw50.statevalues(end,:);
sboutput_rep_dark2_Rcw50 = SBsimulate(sbmodrepdark50, 'ode15s', dark2, initcondafterlight, myodeoptions);
%Asymmetric Attractant Simulations, 10% increase in parameter R_cw
sboutput_att_dark1_Rcw10 = SBsimulate(sbmodattdark10, 'ode15s', dark1, [], myodeoptions);
initcondafterdark1 = sboutput_att_dark1_Rcw10.statevalues(end,:);
sboutput_att_light_Rcw10 = SBsimulate(sbmodattlight10, 'ode15s', lighton, initcondafterdark1, myodeoptions);
initcondafterlight = sboutput_att_light_Rcw10.statevalues(end,:);
sboutput_att_dark2_Rcw10 = SBsimulate(sbmodattdark10, 'ode15s', dark2, initcondafterlight, myodeoptions);
%Asymmetric Attractant Simulations, 50% increase in parameter R_cw
sboutput_att_dark1_Rcw50 = SBsimulate(sbmodattdark50, 'ode15s', dark1, [], myodeoptions);
initcondafterdark1 = sboutput_att_dark1_Rcw50.statevalues(end,:);
sboutput_att_light_Rcw50 = SBsimulate(sbmodattlight50, 'ode15s', lighton, initcondafterdark1, myodeoptions);
initcondafterlight = sboutput_att_light_Rcw50.statevalues(end,:);
sboutput_att_dark2_Rcw50 = SBsimulate(sbmodattdark50, 'ode15s', dark2, initcondafterlight, myodeoptions);
A44cwindex = stateindexSB(sbmodspont10, 'A_cw43');
A44ccwindex = stateindexSB(sbmodspont10, 'A_ccw43');
ks_cw = SBparameters(sbmodspont10, 'ks_cw');
ks_cc = SBparameters(sbmodspont10, 'ks_cc');
yfig5cspontRcw10 = (sboutput_spont_Rcw10.statevalues(:, A44cwindex)*ks_cw + sboutput_spont_Rcw10.statevalues(:, A44ccwindex)*ks_cc) / ...
max(sboutput_spont_Rcw10.statevalues(:, A44cwindex)*ks_cw + sboutput_spont_Rcw10.statevalues(:, A44ccwindex)*ks_cc);
yfig5cspontRcw50 = (sboutput_spont_Rcw50.statevalues(:, A44cwindex)*ks_cw + sboutput_spont_Rcw50.statevalues(:, A44ccwindex)*ks_cc) / ...
max(sboutput_spont_Rcw50.statevalues(:, A44cwindex)*ks_cw + sboutput_spont_Rcw50.statevalues(:, A44ccwindex)*ks_cc);
A44cwindex = stateindexSB(sbmodrepdark10, 'A_cw43');
A44ccwindex = stateindexSB(sbmodrepdark10, 'A_ccw43');
ks_cw = SBparameters(sbmodrepdark10, 'ks_cw');
ks_cc = SBparameters(sbmodrepdark10, 'ks_cc');
tfig5crepRcw10 = [sboutput_rep_dark1_Rcw10.time(:)', sboutput_rep_light_Rcw10.time(:)', sboutput_rep_dark2_Rcw10.time(:)'];
A44cwrepRcw10 = [sboutput_rep_dark1_Rcw10.statevalues(:, A44cwindex);
sboutput_rep_light_Rcw10.statevalues(:, A44cwindex);
sboutput_rep_dark2_Rcw10.statevalues(:, A44cwindex)];
A44ccwrepRcw10 = [sboutput_rep_dark1_Rcw10.statevalues(:, A44ccwindex);
sboutput_rep_light_Rcw10.statevalues(:, A44ccwindex);
sboutput_rep_dark2_Rcw10.statevalues(:, A44ccwindex)];
yfig5crepRcw10 = (A44cwrepRcw10*ks_cw + A44ccwrepRcw10*ks_cc) / ...
max(A44cwrepRcw10*ks_cw + A44ccwrepRcw10*ks_cc);
tfig5crepRcw50 = [sboutput_rep_dark1_Rcw50.time(:)', sboutput_rep_light_Rcw50.time(:)', sboutput_rep_dark2_Rcw50.time(:)'];
A44cwrepRcw50 = [sboutput_rep_dark1_Rcw50.statevalues(:, A44cwindex);
sboutput_rep_light_Rcw50.statevalues(:, A44cwindex);
sboutput_rep_dark2_Rcw50.statevalues(:, A44cwindex)];
A44ccwrepRcw50 = [sboutput_rep_dark1_Rcw50.statevalues(:, A44ccwindex);
sboutput_rep_light_Rcw50.statevalues(:, A44ccwindex);
sboutput_rep_dark2_Rcw50.statevalues(:, A44ccwindex)];
yfig5crepRcw50 = (A44cwrepRcw50*ks_cw + A44ccwrepRcw50*ks_cc) / ...
max(A44cwrepRcw50*ks_cw + A44ccwrepRcw50*ks_cc);
A44cwindex = stateindexSB(sbmodattdark10, 'A_cw43');
A44ccwindex = stateindexSB(sbmodattdark10, 'A_ccw43');
ks_cw = SBparameters(sbmodattdark10, 'ks_cw');
ks_cc = SBparameters(sbmodattdark10, 'ks_cc');
tfig5cattRcw10 = [sboutput_att_dark1_Rcw10.time(:)', sboutput_att_light_Rcw10.time(:)', sboutput_att_dark2_Rcw10.time(:)'];
A44cwattRcw10 = [sboutput_att_dark1_Rcw10.statevalues(:, A44cwindex);
sboutput_att_light_Rcw10.statevalues(:, A44cwindex);
sboutput_att_dark2_Rcw10.statevalues(:, A44cwindex)];
A44ccwattRcw10 = [sboutput_att_dark1_Rcw10.statevalues(:, A44ccwindex);
sboutput_att_light_Rcw10.statevalues(:, A44ccwindex);
sboutput_att_dark2_Rcw10.statevalues(:, A44ccwindex)];
yfig5cattRcw10 = (A44cwattRcw10*ks_cw + A44ccwattRcw10*ks_cc) / ...
max(A44cwattRcw10*ks_cw + A44ccwattRcw10*ks_cc);
tfig5cattRcw50 = [sboutput_att_dark1_Rcw50.time(:)', sboutput_att_light_Rcw50.time(:)', sboutput_att_dark2_Rcw50.time(:)'];
A44cwattRcw50 = [sboutput_att_dark1_Rcw50.statevalues(:, A44cwindex);
sboutput_att_light_Rcw50.statevalues(:, A44cwindex);
sboutput_att_dark2_Rcw50.statevalues(:, A44cwindex)];
A44ccwattRcw50 = [sboutput_att_dark1_Rcw50.statevalues(:, A44ccwindex);
sboutput_att_light_Rcw50.statevalues(:, A44ccwindex);
sboutput_att_dark2_Rcw50.statevalues(:, A44ccwindex)];
yfig5cattRcw50 = (A44cwattRcw50*ks_cw + A44ccwattRcw50*ks_cc) / ...
max(A44cwattRcw50*ks_cw + A44ccwattRcw50*ks_cc);
figure
plot(tfig5crepRcw10, yfig5crepRcw10, 'y', 'linewidth', 2)
hold on
plot(tfig5crepRcw50, yfig5crepRcw50, 'k')
legend('R_{cw} increased 10%', 'R_{cw} increased 50%')
plot(sboutput_spont_Rcw10.time, yfig5cspontRcw10, 'y', 'linewidth', 2)
plot(sboutput_spont_Rcw50.time, yfig5cspontRcw50, 'k')
plot(tfig5cattRcw10, yfig5cattRcw10, 'y', 'linewidth', 2)
plot(tfig5cattRcw50, yfig5cattRcw50, 'k')
grid on
myaxis = axis; axis([0 60 0 1.2])
text(1, 1.1, 'repellent'); text(10, 1.1, 'spontaneous'); text(25, 1.1, 'attractant')
xlabel('time, s'); y

716. Start_ccwtoR_ccw1: Start_ccw => R_ccw1
   modifiers: Esum_ccw (lowers the rate), E_ccw1
   rate = Start_ccw * kstop_cc * E_ccw1 / Esum_ccw
   with kstop_cc = 2.48
717. Start_cwtoR_cw2: Start_cw => R_cw2
   modifiers: Esum_cw (lowers the rate), E_cw2
   rate = Start_cw * kstop_cw * E_cw2 / Esum_cw
   with kstop_cw = 2.48
718. Start_ccwtoR_ccw2: Start_ccw => R_ccw2
   modifiers: Esum_ccw (lowers the rate), E_ccw2
   rate = Start_ccw * kstop_cc * E_ccw2 / Esum_ccw
   with kstop_cc = 2.48
719. Start_cwtoR_cw3: Start_cw => R_cw3
   modifiers: Esum_cw (lowers the rate), E_cw3
   rate = Start_cw * kstop_cw * E_cw3 / Esum_cw
   with kstop_cw = 2.48
720. Start_ccwtoR_ccw3: Start_ccw => R_ccw3
   modifiers: Esum_ccw (lowers the rate), E_ccw3
   rate = Start_ccw * kstop_cc * E_ccw3 / Esum_ccw
   with kstop_cc = 2.48
721. Start_cwtoR_cw4: Start_cw => R_cw4
   modifiers: Esum_cw (lowers the rate), E_cw4
   rate = Start_cw * kstop_cw * E_cw4 / Esum_cw
   with kstop_cw = 2.48
722. Start_ccwtoR_ccw4: Start_ccw => R_ccw4
   modifiers: Esum_ccw (lowers the rate), E_ccw4
   rate = Start_ccw * kstop_cc * E_ccw4 / Esum_ccw
   with kstop_cc = 2.48
723. Start_cwtoR_cw5: Start_cw => R_cw5
   modifiers: Esum_cw (lowers the rate), E_cw5
   rate = Start_cw * kstop_cw * E_cw5 / Esum_cw
   with kstop_cw = 2.48
724. Start_ccwtoR_ccw5: Start_ccw => R_ccw5
   modifiers: Esum_ccw (lowers the rate), E_ccw5
   rate = Start_ccw * kstop_cc * E_ccw5 / Esum_ccw
   with kstop_cc = 2.48
725. Start_cwtoR_cw6: Start_cw => R_cw6
   modifiers: Esum_cw (lowers the rate), E_cw6
   rate = Start_cw * kstop_cw * E_cw6 / Esum_cw
   with kstop_cw = 2.48
726. Start_ccwtoR_ccw6: Start_ccw => R_ccw6
   modifiers: Esum_ccw (lowers the rate), E_ccw6
   rate = Start_ccw * kstop_cc * E_ccw6 / Esum_ccw
   with kstop_cc = 2.48
727. Start_cwtoR_cw7: Start_cw => R_cw7
   modifiers: Esum_cw (lowers the rate), E_cw7
   rate = Start_cw * kstop_cw * E_cw7 / Esum_cw
   with kstop_cw = 2.48
728. Start_ccwtoR_ccw7: Start_ccw => R_ccw7
   modifiers: Esum_ccw (lowers the rate), E_ccw7
   rate = Start_ccw * kstop_cc * E_ccw7 / Esum_ccw
   with kstop_cc = 2.48
729. Start_cwtoR_cw8: Start_cw => R_cw8
   modifiers: Esum_cw (lowers the rate), E_cw8
   rate = Start_cw * kstop_cw * E_cw8 / Esum_cw
   with kstop_cw = 2.48
730. Start_ccwtoR_ccw8: Start_ccw => R_ccw8
   modifiers: Esum_ccw (lowers the rate), E_ccw8
   rate = Start_ccw * kstop_cc * E_ccw8 / Esum_ccw
   with kstop_cc = 2.48
731. Start_cwtoR_cw9: Start_cw => R_cw9
   modifiers: Esum_cw (lowers the rate), E_cw9
   rate = Start_cw * kstop_cw * E_cw9 / Esum_cw
   with kstop_cw = 2.48
732. Start_ccwtoR_ccw9: Start_ccw => R_ccw9
   modifiers: Esum_ccw (lowers the rate), E_ccw9
   rate = Start_ccw * kstop_cc * E_ccw9 / Esum_ccw
   with kstop_cc = 2.48
733. Start_cwtoR_cw10: Start_cw => R_cw10
   modifiers: Esum_cw (lowers the rate), E_cw10
   rate = Start_cw * kstop_cw * E_cw10 / Esum_cw
   with kstop_cw = 2.48
734. Start_ccwtoR_ccw10: Start_ccw => R_ccw10
   modifiers: Esum_ccw (lowers the rate), E_ccw10
   rate = Start_ccw * kstop_cc * E_ccw10 / Esum_ccw
   with kstop_cc = 2.48
735. Start_cwtoR_cw11: Start_cw => R_cw11
   modifiers: Esum_cw (lowers the rate), E_cw11
   rate = Start_cw * kstop_cw * E_cw11 / Esum_cw
   with kstop_cw = 2.48
736. Start_ccwtoR_ccw11: Start_ccw => R_ccw11
   modifiers: Esum_ccw (lowers the rate), E_ccw11
   rate = Start_ccw * kstop_cc * E_ccw11 / Esum_ccw
   with kstop_cc = 2.48
737. Start_cwtoR_cw12: Start_cw => R_cw12
   modifiers: Esum_cw (lowers the rate), E_cw12
   rate = Start_cw * kstop_cw * E_cw12 / Esum_cw
   with kstop_cw = 2.48
738. Start_ccwtoR_ccw12: Start_ccw => R_ccw12
   modifiers: Esum_ccw (lowers the rate), E_ccw12
   rate = Start_ccw * kstop_cc * E_ccw12 / Esum_ccw
   with kstop_cc = 2.48
739. Start_cwtoR_cw13: Start_cw => R_cw13
   modifiers: Esum_cw (lowers the rate), E_cw13
   rate = Start_cw * kstop_cw * E_cw13 / Esum_cw
   with kstop_cw = 2.48
740. Start_ccwtoR_ccw13: Start_ccw => R_ccw13
   modifiers: Esum_ccw (lowers the rate), E_ccw13
   rate = Start_ccw * kstop_cc * E_ccw13 / Esum_ccw
   with kstop_cc = 2.48
741. Start_cwtoR_cw14: Start_cw => R_cw14
   modifiers: Esum_cw (lowers the rate), E_cw14
   rate = Start_cw * kstop_cw * E_cw14 / Esum_cw
   with kstop_cw = 2.48
742. Start_ccwtoR_ccw14: Start_ccw => R_ccw14
   modifiers: Esum_ccw (lowers the rate), E_ccw14
   rate = Start_ccw * kstop_cc * E_ccw14 / Esum_ccw
   with kstop_cc = 2.48
743. Start_cwtoR_cw15: Start_cw => R_cw15
   modifiers: Esum_cw (lowers the rate), E_cw15
   rate = Start_cw * kstop_cw * E_cw15 / Esum_cw
   with kstop_cw = 2.48
744. Start_ccwtoR_ccw15: Start_ccw => R_ccw15
   modifiers: Esum_ccw (lowers the rate), E_ccw15
   rate = Start_ccw * kstop_cc * E_ccw15 / Esum_ccw
   with kstop_cc = 2.48
745. Start_cwtoR_cw16: Start_cw => R_cw16
   modifiers: Esum_cw (lowers the rate), E_cw16
   rate = Start_cw * kstop_cw * E_cw16 / Esum_cw
   with kstop_cw = 2.48
746. Start_ccwtoR_ccw16: Start_ccw => R_ccw16
   modifiers: Esum_ccw (lowers the rate), E_ccw16
   rate = Start_ccw * kstop_cc * E_ccw16 / Esum_ccw
   with kstop_cc = 2.48
747. Start_cwtoR_cw17: Start_cw => R_cw17
   modifiers: Esum_cw (lowers the rate), E_cw17
   rate = Start_cw * kstop_cw * E_cw17 / Esum_cw
   with kstop_cw = 2.48
748. Start_ccwtoR_ccw17: Start_ccw => R_ccw17
   modifiers: Esum_ccw (lowers the rate), E_ccw17
   rate = Start_ccw * kstop_cc * E_ccw17 / Esum_ccw
   with kstop_cc = 2.48
749. Start_cwtoR_cw18: Start_cw => R_cw18
   modifiers: Esum_cw (lowers the rate), E_cw18
   rate = Start_cw * kstop_cw * E_cw18 / Esum_cw
   with kstop_cw = 2.48
750. Start_ccwtoR_ccw18: Start_ccw => R_ccw18
   modifiers: Esum_ccw (lowers the rate), E_ccw18
   rate = Start_ccw * kstop_cc * E_ccw18 / Esum_ccw
   with kstop_cc = 2.48
751. Start_cwtoR_cw19: Start_cw => R_cw19
   modifiers: Esum_cw (lowers the rate), E_cw19
   rate = Start_cw * kstop_cw * E_cw19 / Esum_cw
   with kstop_cw = 2.48
752. Start_ccwtoR_ccw19: Start_ccw => R_ccw19
   modifiers: Esum_ccw (lowers the rate), E_ccw19
   rate = Start_ccw * kstop_cc * E_ccw19 / Esum_ccw
   with kstop_cc = 2.48
753. Start_cwtoR_cw20: Start_cw => R_cw20
   modifiers: Esum_cw (lowers the rate), E_cw20
   rate = Start_cw * kstop_cw * E_cw20 / Esum_cw
   with kstop_cw = 2.48
754. Start_ccwtoR_ccw20: Start_ccw => R_ccw20
   modifiers: Esum_ccw (lowers the rate), E_ccw20
   rate = Start_ccw * kstop_cc * E_ccw20 / Esum_ccw
   with kstop_cc = 2.48
755. Start_cwtoR_cw21: Start_cw => R_cw21
   modifiers: Esum_cw (lowers the rate), E_cw21
   rate = Start_cw * kstop_cw * E_cw21 / Esum_cw
   with kstop_cw = 2.48
756. Start_ccwtoR_ccw21: Start_ccw => R_ccw21
   modifiers: Esum_ccw (lowers the rate), E_ccw21
   rate = Start_ccw * kstop_cc * E_ccw21 / Esum_ccw
   with kstop_cc = 2.48
757. Start_cwtoR_cw22: Start_cw => R_cw22
   modifiers: Esum_cw (lowers the rate), E_cw22
   rate = Start_cw * kstop_cw * E_cw22 / Esum_cw
   with kstop_cw = 2.48
758. Start_ccwtoR_ccw22: Start_ccw => R_ccw22
   modifiers: Esum_ccw (lowers the rate), E_ccw22
   rate = Start_ccw * kstop_cc * E_ccw22 / Esum_ccw
   with kstop_cc = 2.48
759. Start_cwtoR_cw23: Start_cw => R_cw23
   modifiers: Esum_cw (lowers the rate), E_cw23
   rate = Start_cw * kstop_cw * E_cw23 / Esum_cw
   with kstop_cw = 2.48
760. Start_ccwtoR_ccw23: Start_ccw => R_ccw23
   modifiers: Esum_ccw (lowers the rate), E_ccw23
   rate = Start_ccw * kstop_cc * E_ccw23 / Esum_ccw
   with kstop_cc = 2.48
761. Start_cwtoR_cw24: Start_cw => R_cw24
   modifiers: Esum_cw (lowers the rate), E_cw24
   rate = Start_cw * kstop_cw * E_cw24 / Esum_cw
   with kstop_cw = 2.48
762. Start_ccwtoR_ccw24: Start_ccw => R_ccw24
   modifiers: Esum_ccw (lowers the rate), E_ccw24
   rate = Start_ccw * kstop_cc * E_ccw24 / Esum_ccw
   with kstop_cc = 2.48
763. Start_cwtoR_cw25: Start_cw => R_cw25
   modifiers: Esum_cw (lowers the rate), E_cw25
   rate = Start_cw * kstop_cw * E_cw25 / Esum_cw
   with kstop_cw = 2.48
764. Start_ccwtoR_ccw25: Start_ccw => R_ccw25
   modifiers: Esum_ccw (lowers the rate), E_ccw25
   rate = Start_ccw * kstop_cc * E_ccw25 / Esum_ccw
   with kstop_cc = 2.48
765. Start_cwtoR_cw26: Start_cw => R_cw26
   modifiers: Esum_cw (lowers the rate), E_cw26
   rate = Start_cw * kstop_cw * E_cw26 / Esum_cw
   with kstop_cw = 2.48
766. Start_ccwtoR_ccw26: Start_ccw => R_ccw26
   modifiers: Esum_ccw (lowers the rate), E_ccw26
   rate = Start_ccw * kstop_cc * E_ccw26 / Esum_ccw
   with kstop_cc = 2.48
767. Start_cwtoR_cw27: Start_cw => R_cw27
   modifiers: Esum_cw (lowers the rate), E_cw27
   rate = Start_cw * kstop_cw * E_cw27 / Esum_cw
   with kstop_cw = 2.48
768. Start_ccwtoR_ccw27: Start_ccw => R_ccw27
   modifiers: Esum_ccw (lowers the rate), E_ccw27
   rate = Start_ccw * kstop_cc * E_ccw27 / Esum_ccw
   with kstop_cc = 2.48
769. Start_cwtoR_cw28: Start_cw => R_cw28
   modifiers: Esum_cw (lowers the rate), E_cw28
   rate = Start_cw * kstop_cw * E_cw28 / Esum_cw
   with kstop_cw = 2.48
770. Start_ccwtoR_ccw28: Start_ccw => R_ccw28
   modifiers: Esum_ccw (lowers the rate), E_ccw28
   rate = Start_ccw * kstop_cc * E_ccw28 / Esum_ccw
   with kstop_cc = 2.48
771. Start_cwtoR_cw29: Start_cw => R_cw29
   modifiers: Esum_cw (lowers the rate), E_cw29
   rate = Start_cw * kstop_cw * E_cw29 / Esum_cw
   with kstop_cw = 2.48
772. Start_ccwtoR_ccw29: Start_ccw => R_ccw29
   modifiers: Esum_ccw (lowers the rate), E_ccw29
   rate = Start_ccw * kstop_cc * E_ccw29 / Esum_ccw
   with kstop_cc = 2.48
773. Start_cwtoR_cw30: Start_cw => R_cw30
   modifiers: Esum_cw (lowers the rate), E_cw30
   rate = Start_cw * kstop_cw * E_cw30 / Esum_cw
   with kstop_cw = 2.48
774. Start_ccwtoR_ccw30: Start_ccw => R_ccw30
   modifiers: Esum_ccw (lowers the rate), E_ccw30
   rate = Start_ccw * kstop_cc * E_ccw30 / Esum_ccw
   with kstop_cc = 2.48
775. Start_cwtoR_cw31: Start_cw => R_cw31
   modifiers: Esum_cw (lowers the rate), E_cw31
   rate = Start_cw * kstop_cw * E_cw31 / Esum_cw
   with kstop_cw = 2.48
776. Start_ccwtoR_ccw31: Start_ccw => R_ccw31
   modifiers: Esum_ccw (lowers the rate), E_ccw31
   rate = Start_ccw * kstop_cc * E_ccw31 / Esum_ccw
   with kstop_cc = 2.48
777. Start_cwtoR_cw32: Start_cw => R_cw32
   modifiers: Esum_cw (lowers the rate), E_cw32
   rate = Start_cw * kstop_cw * E_cw32 / Esum_cw
   with kstop_cw = 2.48
778. Start_ccwtoR_ccw32: Start_ccw => R_ccw32
   modifiers: Esum_ccw (lowers the rate), E_ccw32
   rate = Start_ccw * kstop_cc * E_ccw32 / Esum_ccw
   with kstop_cc = 2.48
779. Start_cwtoR_cw33: Start_cw => R_cw33
   modifiers: Esum_cw (lowers the rate), E_cw33
   rate = Start_cw * kstop_cw * E_cw33 / Esum_cw
   with kstop_cw = 2.48
780. Start_ccwtoR_ccw33: Start_ccw => R_ccw33
   modifiers: Esum_ccw (lowers the rate), E_ccw33
   rate = Start_ccw * kstop_cc * E_ccw33 / Esum_ccw
   with kstop_cc = 2.48
781. Start_cwtoR_cw34: Start_cw => R_cw34
   modifiers: Esum_cw (lowers the rate), E_cw34
   rate = Start_cw * kstop_cw * E_cw34 / Esum_cw
   with kstop_cw = 2.48
782. Start_ccwtoR_ccw34: Start_ccw => R_ccw34
   modifiers: Esum_ccw (lowers the rate), E_ccw34
   rate = Start_ccw * kstop_cc * E_ccw34 / Esum_ccw
   with kstop_cc = 2.48
783. Start_cwtoR_cw35: Start_cw => R_cw35
   modifiers: Esum_cw (lowers the rate), E_cw35
   rate = Start_cw * kstop_cw * E_cw35 / Esum_cw
   with kstop_cw = 2.48
784. Start_ccwtoR_ccw35: Start_ccw => R_ccw35
   modifiers: Esum_ccw (lowers the rate), E_ccw35
   rate = Start_ccw * kstop_cc * E_ccw35 / Esum_ccw
   with kstop_cc = 2.48
785. Start_cwtoR_cw36: Start_cw => R_cw36
   modifiers: Esum_cw (lowers the rate), E_cw36
   rate = Start_cw * kstop_cw * E_cw36 / Esum_cw
   with kstop_cw = 2.48
786. Start_ccwtoR_ccw36: Start_ccw => R_ccw36
   modifiers: Esum_ccw (lowers the rate), E_ccw36
   rate = Start_ccw * kstop_cc * E_ccw36 / Esum_ccw
   with kstop_cc = 2.48
787. Start_cwtoR_cw37: Start_cw => R_cw37
   modifiers: Esum_cw (lowers the rate), E_cw37
   rate = Start_cw * kstop_cw * E_cw37 / Esum_cw
   with kstop_cw = 2.48
788. Start_ccwtoR_ccw37: Start_ccw => R_ccw37
   modifiers: Esum_ccw (lowers the rate), E_ccw37
   rate = Start_ccw * kstop_cc * E_ccw37 / Esum_ccw
   with kstop_cc = 2.48
789. Start_cwtoR_cw38: Start_cw => R_cw38
   modifiers: Esum_cw (lowers the rate), E_cw38
   rate = Start_cw * kstop_cw * E_cw38 / Esum_cw
   with kstop_cw = 2.48
790. Start_ccwtoR_ccw38: Start_ccw => R_ccw38
   modifiers: Esum_ccw (lowers the rate), E_ccw38
   rate = Start_ccw * kstop_cc * E_ccw38 / Esum_ccw
   with kstop_cc = 2.48
791. Start_cwtoR_cw39: Start_cw => R_cw39
   modifiers: Esum_cw (lowers the rate), E_cw39
   rate = Start_cw * kstop_cw * E_cw39 / Esum_cw
   with kstop_cw = 2.48
792. Start_ccwtoR_ccw39: Start_ccw => R_ccw39
   modifiers: Esum_ccw (lowers the rate), E_ccw39
   rate = Start_ccw * kstop_cc * E_ccw39 / Esum_ccw
   with kstop_cc = 2.48
793. Start_cwtoR_cw40: Start_cw => R_cw40
   modifiers: Esum_cw (lowers the rate), E_cw40
   rate = Start_cw * kstop_cw * E_cw40 / Esum_cw
   with kstop_cw = 2.48
794. Start_ccwtoR_ccw40: Start_ccw => R_ccw40
   modifiers: Esum_ccw (lowers the rate), E_ccw40
   rate = Start_ccw * kstop_cc * E_ccw40 / Esum_ccw
   with kstop_cc = 2.48
795. Start_cwtoR_cw41: Start_cw => R_cw41
   modifiers: Esum_cw (lowers the rate), E_cw41
   rate = Start_cw * kstop_cw * E_cw41 / Esum_cw
   with kstop_cw = 2.48
796. Start_ccwtoR_ccw41: Start_ccw => R_ccw41
   modifiers: Esum_ccw (lowers the rate), E_ccw41
   rate = Start_ccw * kstop_cc * E_ccw41 / Esum_ccw
   with kstop_cc = 2.48
797. Start_cwtoR_cw42: Start_cw => R_cw42
   modifiers: Esum_cw (lowers the rate), E_cw42
   rate = Start_cw * kstop_cw * E_cw42 / Esum_cw
   with kstop_cw = 2.48
798. Start_ccwtoR_ccw42: Start_ccw => R_ccw42
   modifiers: Esum_ccw (lowers the rate), E_ccw42
   rate = Start_ccw * kstop_cc * E_ccw42 / Esum_ccw
   with kstop_cc = 2.48
799. Start_cwtoR_cw43: Start_cw => R_cw43
   modifiers: Esum_cw (lowers the rate), E_cw43
   rate = Start_cw * kstop_cw * E_cw43 / Esum_cw
   with kstop_cw = 2.48
800. Start_ccwtoR_ccw43: Start_ccw => R_ccw43
   modifiers: Esum_ccw (lowers the rate), E_ccw43
   rate = Start_ccw * kstop_cc * E_ccw43 / Esum_ccw
   with kstop_cc = 2.48
801. Start_cwtoR_cw44: Start_cw => R_cw44
   modifiers: Esum_cw (lowers the rate), E_cw44
   rate = Start_cw * kstop_cw * E_cw44 / Esum_cw
   with kstop_cw = 2.48
802. Start_ccwtoR_ccw44: Start_ccw => R_ccw44
   modifiers: Esum_ccw (lowers the rate), E_ccw44
   rate = Start_ccw * kstop_cc * E_ccw44 / Esum_ccw
   with kstop_cc = 2.48
803. SR487toSR360: SRII487 => SRII360
   rate = SRII487 * Ibl * sigmaphi
   with Ibl = 2.64e+20, sigmaphi = 1.47e-20
804. SR360toSR540: SRII360 => SRII540
   rate = SRII360 * kr360
   with kr360 = 0.577
805. SR540toSR487: SRII540 => SRII487
   rate = SRII540 * kr540
   with kr540 = 0.21

Rules and equations
- M0 = 1 - M1
- meanAct = SRII487 * (M0 * a487M0 + M1 * a487M1) + SRII360 * (M0 * a360M0 + M1 * a360M1) + SRII540 * (M0 * a540M0 + M1 * a540M1)
- CheYP_cw = min(max, 0, meanAct, ymax)
- CheYP_ccw = min(max, 0, meanAct, ymax)
- CheBP = min(max, 0, meanAct, bmax)
- Csum_cw = C_cw0 + C_cw1 * exp(1 * C_cw) + C_cw2 * exp(2 * C_cw) + C_cw3 * exp(3 * C_cw) + C_cw4 * exp(4 * C_cw) + C_cw5 * exp(5 * C_cw) + C_cw6 * exp(6 * C_cw) + C_cw7 * exp(7 * C_cw) + C_cw8 * exp(8 * C_cw) + C_cw9 * exp(9 * C_cw) + C_cw10 * exp(10 * C_cw) + C_cw11 * exp(11 * C_cw) + C_cw12 * exp(12 * C_cw) + C_cw13 * exp(13 * C_cw) + C_cw14 * exp(14 * C_cw) + C_cw15 * exp(15 * C_cw) + C_cw16 * exp(16 * C_cw) + C_cw17 * exp(17 * C_cw) + C_cw18 * exp(18 * C_cw) + C_cw19 * exp(19 * C_cw) + C_cw20 * exp(20 * C_cw) + C_cw21 * exp(21 * C_cw) + C_cw22 * exp(22 * C_cw) + C_cw23 * exp(23 * C_cw) + C_cw24 * exp(24 * C_cw) + C_cw25 * exp(25 * C_cw) + C_cw26 * exp(26 * C_cw) + C_cw27 * exp(27 * C_cw) + C_cw28 * exp(28 * C_cw) + C_cw29 * exp(29 * C_cw) + C_cw30 * exp(30 * C_cw) + C_cw31 * exp(31 * C_cw) + C_cw32 * exp(32 * C_cw) + C_cw33 * exp(33 * C_cw) + C_cw34 * exp(34 * C_cw) + C_cw35 * exp(35 * C_cw) + C_cw36 * exp(36 * C_cw) + C_cw37 * exp(37 * C_cw) + C_cw38 * exp(38 * C_cw) + C_cw39 * exp(39 * C_cw) + C_cw40 * exp(40 * C_cw) + C_cw41 * exp(41 * C_cw) + C_cw42 * exp(42 * C_cw) + C_cw43 * exp(43 * C_cw) + C_cw44 * exp(44 * C_cw)
- Esum_cw = E_cw0 + E_cw1 + E_cw2 + E_cw3 + E_cw4 + E_cw5 + E_cw6 + E_cw7 + E_cw8 + E_cw9 + E_cw10 + E_cw11 + E_cw12 + E_cw13 + E_cw14 + E_cw15 + E_cw16 + E_cw17 + E_cw18 + E_cw19 + E_cw20 + E_cw21 + E_cw22 + E_cw23 + E_cw24 + E_cw25 + E_cw26 + E_cw27 + E_cw28 + E_cw29 + E_cw30 + E_cw31 + E_cw32 + E_cw33 + E_cw34 + E_cw35 + E_cw36 + E_cw37 + E_cw38 + E_cw39 + E_cw40 + E_cw41 + E_cw42 + E_cw43 + E_cw44
- Csum_ccw = C_ccw0 + C_ccw1 * exp(1 * C_cc) + C_ccw2 * exp(2 * C_cc) + C_ccw3 * exp(3 * C_cc) + C_ccw4 * exp(4 * C_cc) + C_ccw5 * exp(5 * C_cc) + C_ccw6 * exp(6 * C_cc) + C_ccw7 * exp(7 * C_cc) + C_ccw8 * exp(8 * C_cc) + C_ccw9 * exp(9 * C_cc) + C_ccw10 * exp(10 * C_cc) + C_ccw11 * exp(11 * C_cc) + C_ccw12 * exp(12 * C_cc) + C_ccw13 * exp(13 * C_cc) + C_ccw14 * exp(14 * C_cc) + C_ccw15 * exp(15 * C_cc) + C_ccw16 * exp(16 * C_cc) + C_ccw17 * exp(17 * C_cc) + C_ccw18 * exp(18 * C_cc) + C_ccw19 * exp(19 * C_cc) + C_ccw20 * exp(20 * C_cc) + C_ccw21 * exp(21 * C_cc) + C_ccw22 * exp(22 * C_cc) + C_ccw23 * exp(23 * C_cc) + C_ccw24 * exp(24 * C_cc) + C_ccw25 * exp(25 * C_cc) + C_ccw26 * exp(26 * C_cc) + C_ccw27 * exp(27 * C_cc) + C_ccw28 * exp(28 * C_cc) + C_ccw29 * exp(29 * C_cc) + C_ccw30 * exp(30 * C_cc) + C_ccw31 * exp(31 * C_cc) + C_ccw32 * exp(32 * C_cc) + C_ccw33 * exp(33 * C_cc) + C_ccw34 * exp(34 * C_cc) + C_ccw35 * exp(35 * C_cc) + C_ccw36 * exp(36 * C_cc) + C_ccw37 * exp(37 * C_cc) + C_ccw38 * exp(38 * C_cc) + C_ccw39 * exp(39 * C_cc) + C_ccw40 * exp(40 * C_cc) + C_ccw41 * exp(41 * C_cc) + C_ccw42 * exp(42 * C_cc) + C_ccw43 * exp(43 * C_cc) + C_ccw44 * exp(44 * C_cc)
- Esum_ccw = E_ccw0 + E_ccw1 + E_ccw2 + E_ccw3 + E_ccw4 + E_ccw5 + E_ccw6 + E_ccw7 + E_ccw8 + E_ccw9 + E_ccw10 + E_ccw11 + E_ccw12 + E_ccw13 + E_ccw14 + E_ccw15 + E_ccw16 + E_ccw17 + E_ccw18 + E_ccw19 + E_ccw20 + E_ccw21 + E_ccw22 + E_ccw23 + E_ccw24 + E_ccw25 + E_ccw26 + E_ccw27 + E_ccw28 + E_ccw29 + E_ccw30 + E_ccw31 + E_ccw32 + E_ccw33 + E_ccw34 + E_ccw35 + E_ccw36 + E_ccw37 + E_ccw38 + E_ccw39 + E_ccw40 + E_ccw41 + E_ccw42 + E_ccw43 + E_ccw44
- d(M1)/dt = kmeth - kdemeth * CheBP

Parameters
Ior = 0; Ibl = 2.64e+20; Iuv = 0; kassR_cw = 0.5341; kdissR_cw = 0.9314; k10_cw = 810000; R_cw = 0.6; kassC_cw = 0.1177; kdissC_cw = 0.03338; k20_cw = 2.07e-09; C_cw = 0.6; ks_cw = 7
kstop_cw = 2.48; kassR_cc = 0.5341; kdissR_cc = 0.9314; k10_cc = 810000; R_cc = 0.6; kassC_cc = 0.1177; kdissC_cc = 0.03338; k20_cc = 2.07e-09; C_cc = 0.6; ks_cc = 7; kstop_cc = 2.48; kmeth = 0.0212
kdemeth = 0.0212; sigmaphi = 1.47e-20; kr373 = 0.924; kr510 = 8.66; a587M0 = 0; a587M1 = 30; a373M0 = -2.04; a373M1 = 1.1; a510M0 = 1; a510M1 = 518; kr360 = 0.577; kr540 = 0.21
a487M0 = -0.6; a487M1 = 1.1; a360M0 = 0; a360M1 = 250; a540M0 = 0; a540M1 = 250; ymax = 30; bmax = 3; tau1 = 0.02; taudelay = 2